PKN2 (Homo sapiens): relations recorded in PhosphoSitePlus

PKN2 controls phosphorylation of MEFV [PMID 15934090, 24048523, 27030597, 27251275, 27270401, 36223753 and 3 more]; NOS3 [PMID 10973320, 23312004, 23911959, 24670416, 32781622, 33539947 and 1 more].
PKN2 has its phosphorylation controlled by CDK1 [PMID 17924679, 18220336, 18234856, 18669648, 18691976, 20068231 and 3 more]; MTOR [PMID 17446865, 18220336, 18452278, 18669648, 18691976, 19276368 and 33 more]; PDPK1 [PMID 10753910, 15231868, 15302935, 19723632, 20736484, 21983960 and 3 more].
PKN2 has its state changed by PDPK1 [PMID 10753910, 12783890, 15231868, 15302935, 19723632, 20736484 and 4 more].